Bop1: innate immunity interactions
Curated in InnateDB. Organism: Mus musculus.

- Eed interacts with Bop1 (physical association). coimmunoprecipitation, stem cell, embryo, PMID 24457600; affinity chromatography technology, PMID 24457600